Schematic of olfactory epithelium and PAM enzymatic reaction
Pituitary Adenylyl Cyclase-Activating Peptides and α-Amidation in Olfactory Neurogenesis and Neuronal Survival In Vitro. Donna E. Hansel, et al. J Neurosci. 2001 Jul 1;21(13):4625-4636. PMC6762377, F1

Schematic of olfactory epithelium and PAM enzymatic reaction. A, The adult olfactory epithelium. The olfactory epithelium is separated from the lamina propria (LP) by the basal lamina (dotted line). Proliferating basal cells (BC) give rise to immature olfactory receptor neurons (IN), which develop into mature neurons (MN). Mature neurons demonstrate dendritic extension to the olfactory lumen and axonal extension through the basal lamina to the olfactory bulb. Sustentacular cells (SC) span the olfactory epithelium.B, Localization of PAM to the secretory pathway. PAM is a transmembrane protein that functions within the lumen of the secretory pathway and is generally localized to thetrans-Golgi network (TGN) and large dense core vesicles (LDCV). PAM requires copper (Cu) and ascorbate; cytosolic copper is transported into the secretory pathway via two P-type ATPase copper transporters, Menkes protein (MNK, ATP7A) and Wilson's disease (ATP7B) (). Chaperone proteins make cytosolic copper available for superoxide dismutase (SOD) and mitochondrial cytochrome-c oxidase (CCO).C, PAM amidation reaction. The PHM and PAL domains are located within the lumen of the secretory pathway. PHM converts glycine-extended neuropeptide precursors into α-hydroxyglycine intermediates in a copper (Cu)-, ascorbate-, and oxygen (O2)-dependent manner. This intermediate is converted to the final α-amidated product by PAL.A, Exon A; CD, cytoplasmic domain.
